J 113397
Rattus norvegicus, Comparative Toxicogenomics Database, MeSH C402921

Interactions in context:
- J 113397 binds to and affects the activity of OPRL1 protein (PMID 12007927)
- J 113397 inhibits the reaction [PNOC protein binds to and results in increased activity of OPRL1 protein] (PMID 12007927)
